2,3-dichloro-cis,cis-muconate (cpd22746) in ModelSEED biochemistry

formula C6H2Cl2O4, charge -2, mass 210.0; SMILES O=C([O-])/C=C\C(Cl)=C(\Cl)C(=O)[O-]; InChIKey SOSGLWHQVQUMLM-NWJCXACMSA-L

Synonyms: (2Z,4Z)-2,3-dichlohexa-2,4-diendioate; (2Z,4Z)-2,3-dichloromuconate

MetaCyc CPD-10631; ChEBI 91011

Formed in:
- O2 + 3,4-dichlorocatechol => 2 H+ + 2,3-dichloro-cis,cis-muconate (rxn25910)
- 2-chloro-2-(2-chloro-5-oxofuran-2-yl)acetate => H+ + 2,3-dichloro-cis,cis-muconate (rxn41454)
- O2 + 3,4-dichlorocatechol => 2 H+ + 2,3-dichloro-cis,cis-muconate (rxn52730)
Consumed in:
- 2,3-dichloro-cis,cis-muconate <=> Cl- + 5-chloro-4-carboxymethylene-but-2-en-4-olide (rxn25912)